# beta-Amyrin synthase (Beta-amyrin synthase, BAS, UniProt B6EXY6)

Organism: Arabidopsis thaliana
EC: 5.4.99.39

## Reactions catalysed
(S)-2,3-Epoxysqualene => β-Amyrin

## Function
Converts oxidosqualene to beta-amyrin.